Itln1 (MGI:MGI:1333831)
Organism: Mus musculus
Type: Gene Ontology causal activity model

Annotated activities:
- Itln1 has carbohydrate binding [sequence similarity: PMID 9790983]
Other statements:
- Itln1 (part of signaling receptor complex) [sequence orthology: PMID 23382219]